RING finger and CHY zinc finger domain-containing protein 1
KEGG ortholog K10144
Symbol: RCHY1, PIRH2
EC: 2.3.2.27

[Pathways]
- p53 signaling pathway (map04115)
- Ubiquitin mediated proteolysis (map04120)
- Measles (map05162)

[Functional classification]
- KEGG Orthology (KO) > Brite Hierarchies > Protein families: genetic information processing > Ubiquitin system
- Enzymes > 2. Transferases > 2.3  Acyltransferases > 2.3.2  Aminoacyltransferases > 2.3.2.27  RING-type E3 ubiquitin transferase
- Ubiquitin system > Ubiquitin ligases (E3) > Single Ring-finger type E3 > Other single Ring-finger type E3

[Genes in model organisms]
- Homo sapiens (human): RCHY1
- Mus musculus (house mouse): Rchy1
- Drosophila melanogaster (fruit fly): Rchy1
- Arabidopsis thaliana (thale cress): AT3G62970, AT5G18650, AT5G22920, AT5G25560
- Rattus norvegicus (rat): Rchy1
- Danio rerio (zebrafish): rchy1
- Oryza sativa japonica (Japanese rice): 4324695, 4331606, 4332833, 4348796, 4352424

[References]
- Shloush J et al. Structural and functional comparison of the RING domains of two p53 E3 ligases, Mdm2 and Pirh2. J Biol Chem 286:4796-808 (2011) doi:10.1074/jbc.M110.157669
- Corcoran CA et al. Identification and characterization of two novel isoforms of Pirh2 ubiquitin ligase that negatively regulate p53 independent of RING finger domains. J Biol Chem 284:21955-70 (2009) doi:10.1074/jbc.M109.024232
